# KMT5B
Organism: Homo sapiens

Complexes listed under this subunit:
- KMT5B x2 [PDB; PDB:5wbv, PDB:3s8p]